Organism: Homo sapiens
Modification: phosphorylation

Substrates and sites (the sources may list a subunit or partner of the modifying enzyme):
AQP2: Ser261 [SIGNOR, Sparser; PMID 32164329]
BLM: Thr171 [SIGNOR; PMID 26028025]; Ser175 [PhosphoSite, SIGNOR; PMID 26028025]
BTG1: Thr158 [HPRD, KEA; PMID 9820826]
CDC6: Ser54 [SIGNOR; PMID 10339564, 9889196]; Ser74 [SIGNOR; PMID 10339564, 9889196]; Ser106 [SIGNOR; PMID 10339564]
CDC7: Thr376 [HPRD, KEA, PhosphoSite, REACH, RLIMS-P, SIGNOR, Sparser; PMID 10846177, 27611229]
CDH1: Ser36 [SIGNOR; PMID 23972993]; Thr40 [SIGNOR; PMID 23972993]
CDK7: Ser164 [SIGNOR; PMID 11113184]; Thr170 [SIGNOR; PMID 11113184]
CEBPB: Thr235 [RLIMS-P, SIGNOR; PMID 17601773, 22369944]
CEP76: Ser83 [PhosphoSite, RLIMS-P, SIGNOR; PMID 27065328]
ESR1: Ser104 [SIGNOR; PMID 10428798]; Ser106 [SIGNOR; PMID 10428798]; Ser118 [SIGNOR; PMID 10428798]
IDH1: Thr157 [SIGNOR; PMID 34929314]
IDH2: Thr197 [SIGNOR; PMID 34929314]
INCA1: Ser23 [HPRD, PhosphoSite, SIGNOR; PMID 15159402]; Ser191 [HPRD, PhosphoSite, SIGNOR; PMID 15159402]
MASTL: Thr194 [PhosphoSite, SIGNOR; PMID 24391510]
MCM4: Ser32 [SIGNOR; PMID 12714602]; Ser54 [SIGNOR; PMID 12714602]; Thr110 [SIGNOR; PMID 12714602]
MYBL2: Thr444 [SIGNOR; PMID 9840932]; Thr487 [SIGNOR; PMID 9840932]; Thr494 [SIGNOR; PMID 9840932]; Ser577 [SIGNOR; PMID 9840932]
ORC2: Thr116 [HPRD, PhosphoSite, SIGNOR, phosphoELM; PMID 11931757]; Thr226 [SIGNOR; PMID 11931757]
POLL: Thr553 [PhosphoSite, SIGNOR; PMID 18688254]
POLM: Ser12 [SIGNOR; PMID 23933132]; Thr21 [SIGNOR; PMID 23933132]; Ser372 [PhosphoSite, SIGNOR; PMID 23933132]
RAD9A: Ser328 [HPRD, PhosphoSite, SIGNOR, phosphoELM; PMID 23028682]
RB1: Thr821 [HPRD, KEA, PhosphoSite, REACH, RLIMS-P, SIGNOR, Sparser, phosphoELM; PMID 18669648, 19413330, 19651622, 19664994, 20068231, 8626527, 9139732, 9315635, 15941859, 23160093, 26581405, 28806746]
RBBP8: Ser327 [REACH, SIGNOR, Sparser; PMID 15485915, 17570479, 18832049, 22743550, 24236237, 27308383]
RRM1: Ser559 [PhosphoSite, REACH, SIGNOR; PMID 32712628]
RUNX1: Ser276 [HPRD, PhosphoSite, REACH, SIGNOR; PMID 16046550, 17015473, 25914884]
SLBP: Thr62 [KEA, SIGNOR, Sparser; PMID 17570479, 18490441, 27773672]
SP1: Ser59 [SIGNOR; PMID 11598016]
TP53: Ser315 [SIGNOR; PMID 14640983]
TSPYL2: Ser20 [HPRD, KEA, PhosphoSite, SIGNOR, phosphoELM; PMID 11395479, 18669648, 20068231]; Thr340 [HPRD, KEA, PhosphoSite, SIGNOR; PMID 11395479]
UBTF: Ser389 [SIGNOR; PMID 11698641]
UNG: Ser12 [SIGNOR; PMID 18079698]; Ser14 [SIGNOR; PMID 18079698]; Ser23 [SIGNOR; PMID 18079698]; Ser64 [PhosphoSite, SIGNOR; PMID 18079698]
USP37: Ser628 [SIGNOR; PMID 21596315]

Enzyme: CCNA2
Protein name: Cyclin-A2